MNXR166078: heparosan-N-sulfate-glucuronate 5-epimerase

Reaction: [heparosan-N-sulfate](n) = [heparan-N-sulfate](n)
Not balanced or not checked.
EC numbers: 5.1.3.17 (heparosan-N-sulfate-glucuronate 5-epimerase)

The same reaction in each source database:
- Rhea 20197: [heparosan-N-sulfate](n) = [heparan-N-sulfate](n)
